Ubiquinone biosynthesis in Yersinia pseudotuberculosis serotype O:1b (strain IP 31758)

Class: Cofactor biosynthesis

Member: 4-hydroxybenzoate octaprenyltransferase, gene ubiA (YpsIP31758_3773), UniProt A7FN99, EC 2.5.1.39
  all-trans-octaprenyl diphosphate + 4-hydroxybenzoate = 4-hydroxy-3-(all-trans-octaprenyl)benzoate + diphosphate [RHEA:27782]
  Cofactors: Mg(2+)
  Location: Cell inner membrane; Multi-pass membrane protein
  Function: Catalyzes the prenylation of para-hydroxybenzoate (PHB) with an all-trans polyprenyl group. Mediates the second step in the final reaction sequence of ubiquinone-8 (UQ-8) biosynthesis, which is the condensation of the polyisoprenoid side chain with PHB, generating the first membrane-bound Q intermediate 3-octaprenyl-4-hydroxybenzoate.
  Evidence for the pathway: by sequence model
Member: Chorismate pyruvate-lyase, gene ubiC (YpsIP31758_3774), UniProt A7FNA0, EC 4.1.3.40
  chorismate = 4-hydroxybenzoate + pyruvate [RHEA:16505]
  Location: Cytoplasm
  Evidence for the pathway: by sequence model
Member: 3-octaprenyl-4-hydroxybenzoate carboxy-lyase, gene ubiD (YpsIP31758_0280), UniProt A7FDE9, EC 4.1.1.98
  a 4-hydroxy-3-(all-trans-polyprenyl)benzoate + H(+) = a 2-(all-trans-polyprenyl)phenol + CO2 [RHEA:41680]
  Cofactors: prenylated FMN, Mn(2+)
  Location: Cell membrane; Peripheral membrane protein
  Evidence for the pathway: by sequence model
Member: Ubiquinone/menaquinone biosynthesis C-methyltransferase UbiE, gene ubiE (YpsIP31758_0271), UniProt A7FDE0, EC 2.1.1.163, 2.1.1.201
  a 2-demethylmenaquinol + S-adenosyl-L-methionine = a menaquinol + S-adenosyl-L-homocysteine + H(+) [RHEA:42640]
  a 2-methoxy-6-(all-trans-polyprenyl)benzene-1,4-diol + S-adenosyl-L-methionine = a 5-methoxy-2-methyl-3-(all-trans-polyprenyl)benzene-1,4-diol + S-adenosyl-L-homocysteine + H(+) [RHEA:28286]
  Function: Methyltransferase required for the conversion of demethylmenaquinol (DMKH2) to menaquinol (MKH2) and the conversion of 2-polyprenyl-6-methoxy-1,4-benzoquinol (DDMQH2) to 2-polyprenyl-3-methyl-6-methoxy-1,4-benzoquinol (DMQH2).
  Evidence for the pathway: by sequence model
Member: Ubiquinone biosynthesis O-methyltransferase, gene ubiG (YpsIP31758_2768), UniProt A7FKF4, EC 2.1.1.222, 2.1.1.64
  a 3-demethylubiquinol + S-adenosyl-L-methionine = a ubiquinol + S-adenosyl-L-homocysteine + H(+) [RHEA:44380]
  a 3-(all-trans-polyprenyl)benzene-1,2-diol + S-adenosyl-L-methionine = a 2-methoxy-6-(all-trans-polyprenyl)phenol + S-adenosyl-L-homocysteine + H(+) [RHEA:31411]
  Evidence for the pathway: by sequence model
Regulator: Probable protein kinase UbiB, gene ubiB (YpsIP31758_0273), UniProt A7FDE2, EC 2.7.-.-
  Location: Cell inner membrane; Single-pass membrane protein
  Function: Is probably a protein kinase regulator of UbiI activity which is involved in aerobic coenzyme Q (ubiquinone) biosynthesis.
